Coenzyme A biosynthesis in Acinetobacter baumannii (strain AB0057)

Class: Cofactor biosynthesis

Sub-pathway: CoA from (R)-pantothenate
Step 1 of 5: Type III pantothenate kinase, gene coaX (AB57_0845), UniProt B7I784, EC 2.7.1.33
  (R)-pantothenate + ATP = (R)-4'-phosphopantothenate + ADP + H(+) [RHEA:16373]
  Cofactors: NH4(+), K(+)
  Location: Cytoplasm
  Function: Catalyzes the phosphorylation of pantothenate (Pan), the first step in CoA biosynthesis.
  Evidence for the pathway: by sequence model
